EC 3.4.23.B5: murine leukemia virus protease (BRENDA) (part 2 of 2)
Reaction: processing of viral polyprotein. The retroviral protease is essential for virus replication, by processing of viral Gag and Gag-Pol polyproteins

Loeving, R.; Wu, S.R.; Sjoeberg, M.; Lindqvist, B.; Garoff, H. Maturation cleavage of the murine leukemia virus Env precursor separates the transmembrane subunits to prime it for receptor triggering (2012), Proc. Natl. Acad. Sci. USA, 109, 7735-7740.
Organisms: murine leukemia virus
Substrates and products: R-peptide precursor Env + H2O -> ? (product: the viral protease removes a 16-residue peptide, the R-peptide from the endodomain of the transmembrane subunit. The legs of the R-peptide Env are held together by trimeric interactions at the very bottom of Env. It is the transmembrane leg separation, normally caused by R-peptide cleavage, that primes Env for receptor triggering)